GALNT4 (Homo sapiens): relations recorded in HumanCyc
These relations were computed from reaction records, so a cited paper may support only one of the underlying steps.

GALNT4 catalyses a step that follows the step catalysed by CDC14A; CDC14B; CDC14C; CDKN3; CHP1; CTDNEP1; CTDP1; CTDSP1; CTDSP2; DUSP1; DUSP10; DUSP12; DUSP13A; DUSP13B; DUSP14; DUSP15; DUSP16; DUSP18; DUSP19; DUSP2; DUSP21; DUSP22; DUSP23; DUSP26; DUSP28.
GALNT4 catalyses a step that follows the step catalysed by DUSP29; DUSP3; DUSP4; DUSP5; DUSP6; DUSP7; DUSP8; DUSP9; EPM2A; GALE [PMID 15175331]; ILKAP; OGA [PMID 11788610]; PHLPP1; PHLPP2; PPEF1; PPEF2; PPM1A; PPM1B; PPM1D; PPM1E; PPM1F; PPM1G; PPM1H; PPM1J; PPM1K.
GALNT4 catalyses a step that follows the step catalysed by PPM1L; PPM1M; PPM1N; PPP1CA; PPP1CC; PPP1R10; PPP1R1C; PPP1R2C; PPP1R2P1; PPP1R3B; PPP1R3C; PPP1R3D; PPP1R7; PPP2CA; PPP2R1A; PPP2R5C; PPP3CA; PPP3CB; PPP3CC; PPP3R2; PPP4C; PPP4R1L; PPP4R2; PPP5C; PPP6C.
GALNT4 catalyses a step that follows the step catalysed by PPTC7; PTEN [PMID 9256433]; PTPMT1; SSH1; SSH2; SSH3; SSU72; UBLCP1; UGT2A1.
GALNT4 catalyses a step that precedes the step catalysed by NME1 [PMID 9924799]; NME2 [PMID 9924799]; NME2P1; NME3; NME4 [PMID 9098850]; NME5; NME6; NME7; RRM1 [PMID 16376858]; RRM2 [PMID 16376858]; RRM2B.
GALNT4 controls consumption of UDP-N-acetyl-alpha-D-galactosamine(2-).
GALNT4 controls production of UDP(3-) [PMID 9295285, 9394011, 9765313, 10767557, 12417297, 12507512 and 3 more].